CHRDL1 (Homo sapiens): relations recorded in Comparative Toxicogenomics Database
This database curates links between chemicals and genes. Its gene-to-gene pairs are inferred by rule, often only because both genes are linked to the same chemical, so the cited papers may not show a direct effect.

CHRDL1 has its expression controlled by INS [PMID 28628672]; NOG [PMID 27188386].
CHRDL1 has its state changed by AQP7 [PMID 11972053, 32406909]; AQP9 [PMID 11972053, 19341753, 32406909]; AS3MT [PMID 28537708, 32406909]; CTSL [PMID 23968587, 32406909]; GSTO1 [PMID 16930657, 32406909]; PNP [PMID 12928150, 19248796, 32406909]; SLCO1B1 [PMID 16479312, 32406909].
CHRDL1 is affected by 2,3,7,8-tetrachlorodibenzodioxine [PMID 36370075]; 2-palmitoylglycerol [PMID 37199045]; 3-Nitrobenzanthrone [PMID 34036453]; 3-isobutyl-1-methyl-7H-xanthine [PMID 28628672]; Arsenic Trioxide [PMID 26705709]; CGP 52608 [PMID 28238834]; Copper [PMID 31162603]; N-Nitrosopyrrolidine [PMID 32234424]; N-methyl-4-phenylpyridinium [PMID 24810058]; S-(1,2-dichlorovinyl)-L-cysteine [PMID 35811015]; aflatoxin B1 [PMID 27153756]; all-trans-retinoic acid [PMID 21934132]; aristolochic acid A [PMID 33212167]; arsenite(3-) [PMID 32406909]; benzo[a]pyrene [PMID 27901495, 32234424]; bis(2-ethylhexyl) phthalate [PMID 31163220]; bisphenol A [PMID 28628672]; bisphenol F [PMID 28628672]; cadmium atom [PMID 21120746]; carbamazepine [PMID 25979313]; chelator [PMID 31162603]; chromium atom [PMID 21437242]; dexamethasone [PMID 25047013, 28628672]; dorsomorphin [PMID 27188386]; entinostat [PMID 27188386].
CHRDL1 is affected by ethanol [PMID 23378141]; folic acid [PMID 23378141]; indometacin [PMID 28628672]; lipopolysaccharide [PMID 35811015]; mercury dibromide [PMID 26272509, 27188386]; methylmercury chloride [PMID 28001369, 29261810]; nickel sulfate [PMID 22714537]; p-chloromercuribenzoic acid [PMID 26272509, 27188386]; paracetamol [PMID 26690555]; phenylmercury acetate [PMID 26272509, 27188386]; potassium chromate [PMID 22714537]; sodium arsenite [PMID 28589171]; tert-butyl hydroperoxide [PMID 15336504]; trichostatin A [PMID 26272509, 27188386]; uranium atom [PMID 15672453]; valproic acid [PMID 23179753, 25979313, 27188386, 29154799, 34779009].
CHRDL1 is in a complex with G3BP1; RORA.